Il1a: innate immunity interactions
Curated in InnateDB. Organism: Mus musculus.

- Bcl6 interacts with Il1a (physical association; Il1a dna). chromatin immunoprecipitation assay, macrophage, bone marrow, PMID 21106671
- Etv6 interacts with Il1a (physical association; Il1a dna). chromatin immunoprecipitation assays, macrophage, PMID 19299558
- Jun interacts with Il1a (physical association; Il1a dna). chromatin immunoprecipitation assays, macrophage, PMID 19299558
- NFKB1 interacts with Il1a (physical association). anti tag coimmunoprecipitation, epithelial cell, embryonic kidney cell line, PMID 21734074
- Polr2a interacts with Il1a (physical association; Il1a dna). chromatin immunoprecipitation assay, macrophage, bone marrow, PMID 26179904
- RELA interacts with Il1a (physical association). anti tag coimmunoprecipitation, epithelial cell, embryonic kidney cell line, PMID 21734074